Ethylene biosynthesis from methionine

Organism: Oryza sativa
Source: Plant Reactome R-OSA-1119334; GO: ethylene biosynthetic process (GO:0009693)

Data source: RiceCyc
References, PMID: 25580769

Part of: Ethylene biosynthesis and signaling

Steps in order:

1. Methionine adenosyltransferase
Reaction: L-Met + ATP + H2O -> AdoMet + Pi + PPi
Location: cytosol
Catalysed by: S-adenosylmethionine synthetases, methionine adenosyltransferase activity (EC 2.5.1.6)
Cytosolic S-adenosyl methionine synthetase catalyzes the reaction of ATP, L-methionine, and H2O to form phosphate, diphosphate, and S-adenosyl-L-methionine.
Where:
  L-Met = L-methionine zwitterion
  AdoMet = S-adenosyl-L-methionine zwitterion
  S-adenosylmethionine synthetases = any of S-adenosylmethionine synthetase (LOC_OS05G04510.1) (SAM1), S-adenosylmethionine synthetase 2 (LOC_OS07G29440.1), S-adenosylmethionine synthetase 2 (LOC_OS01G10940.1) (Os01g0207300), S-adenosylmethionine synthetase (LOC_OS01G18860.1) (METK3), S-adenosylmethionine synthetase (LOC_OS01G22010.1) (SAM2)
Follows, from another pathway: 5-methyltetrahydropteroyltriglutamate--homocysteine S-methyltransferase (in Methionine biosynthesis II); 2-oxo-4-methylthiobutanoate+a standard alpha amino acid->L-methionine+a keto acid (in Methionine salvage pathway)
Next: step 2
Leads on, in another pathway, to: a demethylated methyl acceptor+S-adenosyl-L-methionine+a demethylated methyl acceptor->S-adenosyl-L-homocysteine+a methylated methyl acceptor (in S-adenosyl-L-methionine cycle)

2. 1-aminocyclopropane-1-carboxylate synthase
Reaction: AdoMet -> 5'-methylthioadenosine + 1-aminocyclopropane-1-carboxylate
Location: cytosol
Catalysed by: aminocyclopropane carboxylate synthetase, 1-aminocyclopropane-1-carboxylate synthase activity (EC 4.4.1.14)
Cytosolic 1-amino cyclopropane-1 carboxylate synthetase catalyses the reaction of S-adenosyl-L-methionine to form 1-aminocyclopropane-1-carboxylate and methylthioadenosine.
Where:
  5'-methylthioadenosine = 5'-S-methyl-5'-thioadenosine
  1-aminocyclopropane-1-carboxylate = 1-aminocyclopropanecarboxylic acid
  aminocyclopropane carboxylate synthetase = any of aminocyclopropane carboxylate synthase (LOC_OS04G48850.1) (ACS2), aminocyclopropane carboxylase synthase (LOC_OS01G09700.1) (Os01g0192900), aminocyclopropane carboxylase synthase (LOC_OS05G10780.1), aminocyclopropane carboxylate synthase (LOC_OS05G25490.1) (ACS4), aminocyclopropane carboxylase synthase (LOC_OS03G51740.1) (ACS1)
Next: step 3
Leads on, in another pathway, to: Methylthioadenosine nucleosidase (in Methionine salvage pathway)

3. 1-aminocyclopropane-1-carboxylate oxidase
Reaction: 1-aminocyclopropane-1-carboxylate + AscH- + O2 -> CO2 + H2O + L-dehydro-ascorbate + ethylene + HCN
Location: cytosol
Catalysed by: 1-aminocyclopropane-1-carboxylate oxidase protein (LOC_OS09G27820.1) (ACO1), 1-aminocyclopropane-1-carboxylate oxidase activity (EC 1.14.17.4)
Cytosolic 1-aminocyclopropane-1-carboxylate oxidase converts 1-aminocyclopropane-1-carboxylate to ethylene. The enzyme belongs to the iron/ascorbate-dependent oxidoreductase family and contains 1 Fe2OG dioxygenase domain.
Where:
  AscH- = L-ascorbate
  ethylene = ethene
  HCN = hydrogen cyanide

Members (10): ACO1, ACS1, ACS2, ACS4, LOC_OS05G10780, METK3, Os01g0192900, Os01g0207300, SAM1, SAM2